RPS6KA3
Type: protein
Organism: Homo sapiens
Identifier: P51812
Protein name: Ribosomal protein S6 kinase alpha-3

Targets:
- RPS6KA3 up-regulates the activity of CENPE (indirect). PMID 20383198
- RPS6KA3 up-regulates the activity of MAD1L1 (indirect). PMID 20383198
- RPS6KA3 up-regulates the activity of MAD2L1 (indirect). PMID 20383198
- RPS6KA3 up-regulates the activity of ATF1 by phosphorylation. PMID 10723128
- RPS6KA3 up-regulates ATF4 by phosphorylation at Ser245. PMID 15109498
- RPS6KA3 up-regulates the activity of ATM by phosphorylation at Ser1981. PMID 24086335
- RPS6KA3 up-regulates the activity of CREB1 by phosphorylation at Ser119. PMID 8688081
- RPS6KA3 up-regulates EIF2AK2 by phosphorylation at Thr451. PMID 17404396
- RPS6KA3 up-regulates ESR1 by phosphorylation at Ser167. PMID 19112174
- RPS6KA3 up-regulates the activity of H2AX by phosphorylation at Ser140, Ser17. PMID 21224359
- RPS6KA3 up-regulates the activity of KCNK3 by phosphorylation at Ser393. PMID 21357689
- RPS6KA3 up-regulates NFATC4 by phosphorylation at Ser676, Ser289, Ser281, Ser285, Ser344. PMID 15657420, PMID 17213202
- RPS6KA3 up-regulates the activity of PFKFB2 by phosphorylation at Ser466. PMID 2846551, PMID 9211863
- RPS6KA3 up-regulates the quantity of RANBP3 by phosphorylation at Ser57. PMID 18280241
- RPS6KA3 up-regulates the activity of SLC9A1 by phosphorylation at Ser703. PMID 30377223
- RPS6KA3 up-regulates TH by phosphorylation at Ser71, Ser40. PMID 12421349, PMID 7901013
- RPS6KA3 up-regulates the activity of TP53 by phosphorylation at Ser15. PMID 15867353
- RPS6KA3 up-regulates the activity of TRAF6 by phosphorylation at Ser46. PMID 29563609
- RPS6KA3 up-regulates WWC1 by phosphorylation at Thr929, Ser947. PMID 24269383
- RPS6KA3 up-regulates YBX1 by phosphorylation at Ser102. PMID 19036157
- RPS6KA3 down-regulates BAD by phosphorylation at Ser75. PMID 19282669
- RPS6KA3 destabilizes CASP8 by phosphorylation at Thr263. PMID 21183680
- RPS6KA3 down-regulates CIC by phosphorylation at Ser173. PMID 21087211
- RPS6KA3 down-regulates the quantity of FGFR1 by phosphorylation at Ser789. PMID 24141780
- RPS6KA3 destabilizes FOXN2 by phosphorylation at Ser369, Ser365. PMID 29396548
- RPS6KA3 down-regulates the activity of GSK3A by phosphorylation at Ser21. PMID 11583116
- RPS6KA3 down-regulates the activity of H3-3A by phosphorylation at Ser11. PMID 15994958, PMID 14625384, PMID 10464286
- RPS6KA3 down-regulates the activity of H3C1 by phosphorylation at Ser11. PMID 14625384, PMID 10464286, PMID 15994958
- RPS6KA3 down-regulates the activity of HMGN1 by phosphorylation at Ser25, Ser21. PMID 11438671
- RPS6KA3 down-regulates the activity of HMGN2 by phosphorylation at Ser25, Ser29. PMID 11438671
- RPS6KA3 down-regulates the activity of Histone H3 (protein family) by phosphorylation. PMID 10464286
- RPS6KA3 down-regulates the activity of MAP3K5 by phosphorylation at Ser83, Thr1109, Thr1326. PMID 23608533
- RPS6KA3 destabilizes NFKBIA by phosphorylation at Ser32. PMID 20385620
- RPS6KA3 down-regulates the activity of VGLL1 by phosphorylation at Ser84. PMID 33069758
- RPS6KA3 acts, with unknown effect, on H2BC3 by phosphorylation at Ser33. PMID 21646345
- RPS6KA3 acts, with unknown effect, on HMGN1 by phosphorylation at Ser7. PMID 12773393
- RPS6KA3 acts, with unknown effect, on KRT18 by phosphorylation at Ser53. PMID 7523419
- RPS6KA3 acts, with unknown effect, on NR4A1 by phosphorylation at Ser351. PMID 16223362
- RPS6KA3 acts, with unknown effect, on TINF2 by phosphorylation at Ser295, Ser330. PMID 23977114